Curated chemical-gene interactions, Comparative Toxicogenomics Database
Organism: Rattus norvegicus

The compound results in decreased secretion of protein:
- Gip, Il6, Lep, Pyy (PMID 34038317)

The compound results in decreased expression of mRNA:
- Bdnf (PMID 23949197)

The compound results in decreased expression of protein:
- Bdnf (PMID 23949197)

Effects on cell and tissue processes:
- the compound results in increased negative regulation of cholesterol biosynthetic process, in Blood, Serum (PMID 34038317)
- the compound results in increased negative regulation of testosterone secretion, in Blood, Serum (PMID 34038317)
- the compound results in increased negative regulation of triglyceride biosynthetic process, in Blood, Serum (PMID 34038317)

Compound: triazophos (MeSH C012584)
